Pramiracetam sulfate (USAN)
KEGG drug D05593
Also called: Amacetam sulfate

## Properties
* Formula: C14H27N3O2. H2SO4
* Exact mass: 367.1777
* Mol weight: 367.46

## Efficacy
* Nootropic

## Class
* Neuropsychiatric agent
* DG01969  Racetam derivative, nootropic

## Classification
* Anatomical Therapeutic Chemical (ATC) classification > N NERVOUS SYSTEM > N06 PSYCHOANALEPTICS > N06B PSYCHOSTIMULANTS, AGENTS USED FOR ADHD AND NOOTROPICS > N06BX Other psychostimulants and nootropics > N06BX16 Pramiracetam
* Drug groups > Neuropsychiatric agent > DG01969  Racetam derivative, nootropic > DG00981  Pramiracetam

## Comment
* ATC code: N06BX16
* Chemical structure group: DG00981

## Cross-references
* CAS: 72869-16-0
* PubChem: 47207256
* LigandBox: D05593
* J-GLOBAL: J400.158C
